MNXR139472: 3'-phosphoadenylyl-sulfate:quercetin-3,3'-bissulfate 7-sulfotransferase

Reaction: adenosine 3',5'-bisphosphate + quercetin 3,4',7-trissulfate = 3'-phosphoadenylyl sulfate + 3 H(+) + quercetin 3,4'-bissulfate
Mass and charge balanced.
EC numbers: 2.8.2.28 (quercetin-3,3'-bissulfate 7-sulfotransferase)

The same reaction in each source database:
- KEGG R06809 (3'-phosphoadenylyl-sulfate:quercetin-3,3'-bissulfate 7-sulfotransferase): Quercetin 3,4'-bissulfate + 3'-Phosphoadenylyl sulfate <=> Quercetin 3,4',7-trissulfate + Adenosine 3',5'-bisphosphate
- MetaCyc RXN-10130: quercetin-3,4'-bissulfate + 3'-phosphoadenylyl-sulfate => adenosine 3',5'-bisphosphate + quercetin 3,4',7-trisulfate
- ModelSEED rxn04624 (3'-phosphoadenylyl-sulfate:quercetin-3,3'-bissulfate 7-sulfotransferase; 3'-phosphoadenylyl-sulfate:quercetin-3,3'-bissulfate; R06809): 3-phosphoadenylylsulfate + Quercetin 3,4'-bissulfate = Adenosine 3-5-bisphosphate + H+ + Quercetin 3,4',7-trissulfate
